Pathway: CTP biosynthesis via de novo pathway
Organism: Cutibacterium acnes (strain DSM 16379 / KPA171202) (Propionibacterium acnes)

Class: Pyrimidine metabolism

Sub-pathway: UDP from UMP (UMPK route)
Step 1 of 1: Uridylate kinase, gene pyrH (PPA1519), UniProt Q6A7J9, EC 2.7.4.22
  UMP + ATP = UDP + ADP [RHEA:24400]
  Regulation: Allosterically activated by GTP. Inhibited by UTP.
  Location: Cytoplasm
  Function: Catalyzes the reversible phosphorylation of UMP to UDP.
  Evidence for the pathway: by sequence model

Sub-pathway: CTP from UDP
Step 2 of 2: CTP synthase, gene pyrG (PPA1390), UniProt Q6A7X4, EC 6.3.4.2
  UTP + L-glutamine + ATP + H2O = CTP + L-glutamate + ADP + phosphate + 2 H(+) [RHEA:26426]
  L-glutamine + H2O = L-glutamate + NH4(+) [RHEA:15889]
  UTP + NH4(+) + ATP = CTP + ADP + phosphate + 2 H(+) [RHEA:16597]
  Regulation: Allosterically activated by GTP, when glutamine is the substrate; GTP has no effect on the reaction when ammonia is the substrate. The allosteric effector GTP functions by stabilizing the protein conformation that binds the tetrahedral intermediate(s) formed during glutamine hydrolysis. Inhibited by the product CTP, via allosteric rather than competitive inhibition.
  Function: Catalyzes the ATP-dependent amination of UTP to CTP with either L-glutamine or ammonia as the source of nitrogen. Regulates intracellular CTP levels through interactions with the four ribonucleotide triphosphates.
  Evidence for the pathway: by sequence model
